# 2-hydroxy-6-oxo-6-(4'-chlorophenyl)-hexa-2,4-dienoate benzoylhydrolase
KEGG reaction R05359

Equation
2-Hydroxy-6-oxo-6-(4'-chlorophenyl)-hexa-2,4-dienoate + H2O <=> 4-Chlorobenzoate + 2-Hydroxy-2,4-pentadienoate

Compounds
- H2O (C00001, H2O)
- 2-Hydroxy-2,4-pentadienoate (C00596, C5H6O3)
- 4-Chlorobenzoate (C02370, C7H5ClO2)
- 2-Hydroxy-6-oxo-6-(4'-chlorophenyl)-hexa-2,4-dienoate (C06587, C12H9ClO4)

Substrate-product pairs
- 2-Hydroxy-2,4-pentadienoate / 2-Hydroxy-6-oxo-6-(4'-chlorophenyl)-hexa-2,4-dienoate (RC00753)
- 4-Chlorobenzoate / 2-Hydroxy-6-oxo-6-(4'-chlorophenyl)-hexa-2,4-dienoate (RC00757)

Pathways
- Dioxin degradation (map00621)
- Metabolic pathways (map01100)
- Microbial metabolism in diverse environments (map01120)
- Degradation of aromatic compounds (map01220)

Modules
- Biphenyl degradation, biphenyl => 2-oxopent-4-enoate + benzoate (M00543)

Enzymes
- 2,6-dioxo-6-phenylhexa-3-enoate hydrolase (EC 3.7.1.8)

Orthologs
- 2,6-dioxo-6-phenylhexa-3-enoate hydrolase (bphD, K10222)

Comment
- BphD
